SynGO synapse annotation of Fgf7
GO-CAM causal activity model. Organism: Mus musculus.
Rationale: Figure 2: FGF7 knockout mice have impaired synapse maturation/differentiation. Figure 3a-d: "Overexpression of FGF22 and FGF7 in cultured hippocampal neurons leads to an increase in the clustering of VGLUT1 and VGAT puncta, respectively, on the FGF-expressing neuron (Fig. 3a). This suggests that FGF22 and FGF7 specifically promote differentiation of glutamatergic and GABAergic presynaptic terminals, respectively, as target-derived molecules." Figure 3e-j: immunofluorescence imaging of FGF7 in cultured hippocampal neurons showed co-localization with inhibitory postsynapse marker protein Gephyrin (GPHN). Same results for both overexpressed FGF7-DsRed and endogenous FGF7. FGF7 did not colocalize with excitatory synapse marker proteins.. Experimental description: M&M: "Dissociated hippocampal cultures were prepared from E16.5-P0 WT, FGF22KO and FGF7KO mice as previously described" antibody: anti-FGF7 (1:100; Santa Cruz, H-73 and C-19)
Gene products: Fgf7

Annotated activities:
1. activity of Fgf7 [PMID 20505669]
   part of: regulation of synapse maturation (occurs in GABA-ergic synapse (part of hippocampal formation)) [PMID 20505669]